A KEGG ortholog group

Pathways
- MAPK signaling pathway (map04010)
- Gap junction (map04540)
- GnRH signaling pathway (map04912)

Functional classification
- KEGG Orthology (KO) > Brite Hierarchies > Protein families: metabolism > Protein kinases
- Enzymes > 2. Transferases > 2.7  Transferring phosphorus-containing groups > 2.7.11  Protein-serine/threonine kinases > 2.7.11.25  mitogen-activated protein kinase kinase kinase
- Protein kinases > Serine/threonine kinases: STE group > STE11 family

This ortholog is mitogen-activated protein kinase kinase kinase 2.
KEGG ortholog K04420
Symbol: MAP3K2, MEKK2
EC: 2.7.11.25

Genes in model organisms
- Homo sapiens (human): MAP3K2
- Mus musculus (house mouse): Map3k2
- Rattus norvegicus (rat): Map3k2
- Danio rerio (zebrafish): map3k2

Cross-references
- GO: 0004709

References
- Craig EA et al. MAP3Ks as central regulators of cell fate during development. Dev Dyn 237:3102-14 (2008) doi:10.1002/dvdy.21750
